# Familial tumoral calcinosis
KEGG disease H01193
Category: Inherited metabolic disorder

Familial tumoral calcinosis (FTC) refers to a group of disorders inherited in an autosomal recessive fashion, distinguished by the development of ectopic and vascular calcified masses that occur in settings of hyperphosphatemia (hFTC) and normophosphatemia (nFTC). hFTC is characterized by increased re-absorption of phosphate through the renal proximal tubule, resulting in elevated phosphate concentration and deposition of calcified deposits in cutaneous and subcutaneous tissues, occasionally, in visceral organs. hFTC has been shown to result from mutations in three genes: fibroblast growth factor-23 (FGF23), KL encoding Klotho, and GALNT3, which encodes a glycosyltransferase responsible for FGF23 O-glycosylation; defective function of any one of these three proteins results in hyperphosphatemia and ectopic calcification. nFTC is characterized by absence of metabolic abnormalities. nFTC has been found to be associated with absence of functional SAMD9, a putative tumor suppressor and anti-inflammatory protein.

[Genes]
  (HFTC1) GALNT3 (polypeptide N-acetylgalactosaminyltransferase 3)
  (HFTC2) FGF23 (fibroblast growth factor 23)
  (HFTC3) KL (klotho)
  (NFTC) SAMD9 (sterile alpha motif domain containing 9)

[Pathways]
  Parathyroid hormone synthesis, secretion and action (hsa04928)
  Mucin type O-glycan biosynthesis (hsa00512)
  MAPK signaling pathway (hsa04010)
  Regulation of actin cytoskeleton (hsa04810)
  Pentose and glucuronate interconversions (hsa00040)
  Starch and sucrose metabolism (hsa00500)
  Endocrine and other factor-regulated calcium reabsorption (hsa04961)

[Networks]
  Hormone/cytokine signaling (nt06325)

[Classification]
  Human diseases in ICD-11 classification > 05 Endocrine, nutritional or metabolic diseases > Metabolic disorders > Inborn errors of metabolism > 5C54  Inborn errors of glycosylation or other specified protein modification
  Pathway-based classification of diseases > Endocrine system > nt06325  Hormone/cytokine signaling

[Cross-references]
  ICD-11: 5C54.1
  MeSH: C566870 C566473
  OMIM: 211900 617993 617994 610455

[References]
  Sprecher E. Familial tumoral calcinosis: from characterization of a rare phenotype to the pathogenesis of ectopic calcification. J Invest Dermatol 130:652-60 (2010) doi:10.1038/jid.2009.337
  Farrow EG et al. Miscellaneous non-inflammatory musculoskeletal conditions. Hyperphosphatemic familial tumoral calcinosis (FGF23, GALNT3 and alphaKlotho). Best Pract Res Clin Rheumatol 25:735-47 (2011) doi:10.1016/j.berh.2011.10.020
  Chefetz I and Sprecher E. Familial tumoral calcinosis and the role of O-glycosylation in the maintenance of phosphate homeostasis. Biochim Biophys Acta 1792:847-52 (2009) doi:10.1016/j.bbadis.2008.10.008
  Topaz O et al. Mutations in GALNT3, encoding a protein involved in O-linked glycosylation, cause familial tumoral calcinosis. Nat Genet 36:579-81 (2004) PMID:15133511 [GALNT3]
  Benet-Pages A et al. An FGF23 missense mutation causes familial tumoral calcinosis with hyperphosphatemia. Hum Mol Genet 14:385-90 (2005) PMID:15590700 [FGF23]
  Ichikawa S et al. A homozygous missense mutation in human KLOTHO causes severe tumoral calcinosis. J Clin Invest 117:2684-91 (2007) PMID:17710231 [KL]
  Topaz O et al. A deleterious mutation in SAMD9 causes normophosphatemic familial tumoral calcinosis. Am J Hum Genet 79:759-64 (2006) PMID:16960814 [SAMD9]
